microRNA: hsa-miR-140-5p
Species: Mus musculus
Database: miRTarBase
Content: experimentally tested microRNA to target interactions; genes are those of the organism named

Repressed targets with strong evidence (1):
- Egr2 (early growth response 2): Immunohistochemistry, Luciferase reporter assay, qRT-PCR, Western blot (site CUAACAUA--AAAAAACCACUA); PMID 22131398
